Published model iRS1597: Citrate cycle (TCA cycle)
Organism: Arabidopsis thaliana
10 reactions and 14 genes.
The model file names no subsystems; reactions are grouped by the subsystem or pathway that their identifiers have in BiGG, VMH, KEGG or MetaCyc, so a group may be only a fragment of its pathway.

1. acetyl-CoA:oxaloacetate C-acetyltransferase (thioester-hydrolysing) (R00351_m)
   H2O + Acetyl-CoA + Oxaloacetate => CoA + H+ + Citrate  (mitochondrion)

2. acetyl-CoA:oxaloacetate C-acetyltransferase (thioester-hydrolysing) (R00351_x)
   H2O + Acetyl-CoA + Oxaloacetate => CoA + H+ + Citrate  (peroxisome)

3. acetyl-CoA:oxaloacetate C-acetyltransferase (R00352_c)
   ADP + Orthophosphate + Acetyl-CoA + Oxaloacetate + H+ => ATP + CoA + Citrate  (cytoplasm)
   Genes: (ACLA-3 [AT1G09430] and ACLA-1 [AT1G10670] and ACLA-2 [AT1G60810]) or (ACLB-1 [AT3G06650] and ACLB-2 [AT5G49460])

4. Succinate:CoA ligase (ADP-forming) (R00405_m)
   ADP + Orthophosphate + H+ + Succinyl-CoA <=> ATP + CoA + Succinate  (mitochondrion)
   Genes: AT2G20420 and AT5G08300 and AT5G23250

5. 2-Oxoglutarate:Thiamin diphosphate 2-oxidoreductase(decarboxylating (R00621_m)
   CO2 + 3-Carboxy-1-hydroxypropyl-ThPP => 2-Oxoglutarate + Thiamin diphosphate + H+  (mitochondrion)
   Genes: AT3G55410 or AT5G65750

6. Isocitrate:NAD+ oxidoreductase (decarboxylating) (R00709_m)
   NADH + CO2 + 2-Oxoglutarate <=> NAD+ + Isocitrate  (mitochondrion)

7. (S)-malate hydro-lyase (fumarate-forming) (R01082_m)
   H2O + Fumarate <=> (S)-Malate  (mitochondrion)
   Genes: FUM1 [AT2G47510] or FUM2 [AT5G50950]

8. 2-oxoglutarate:ferredoxin oxidoreductase (decarboxylating) (R01197_m)
   CO2 + H+ + Succinyl-CoA + Reduced ferredoxin => CoA + 2-Oxoglutarate + Oxidized ferredoxin  (mitochondrion)

9. succinyl-CoA:enzyme N6-(dihydrolipoyl)lysine S-succinyltransferase (R02570_m)
   Succinyl-CoA + Enzyme N6-(dihydrolipoyl)lysine <=> CoA + [Dihydrolipoyllysine-residue succinyltransferase]  (mitochondrion)
   Genes: AT4G26910 and AT5G55070

10. 3-Carboxy-1-hydroxypropyl-ThPP:lipoamde (R03316_m)
   3-Carboxy-1-hydroxypropyl-ThPP + Enzyme N6-(lipoyl)lysine => Thiamin diphosphate + C00N01  (mitochondrion)
   Genes: AT3G55410 and AT5G65750